2-ethyl-L-serine = (2S)-2-aminobutanoate + formaldehyde
Rhea reaction RHEA:64168

Left side:
- 2-ethyl-L-serine [2-ethyl-L-serine zwitterion]: CHEBI:149760; formula C5H11NO3, charge 0; SMILES CC[C@]([NH3+])(CO)C(=O)[O-]
Right side:
- (2S)-2-aminobutanoate [L-α-aminobutyrate zwitterion]: CHEBI:74359; formula C4H9NO2, charge 0; SMILES CC[C@H]([NH3+])C(=O)[O-]
- formaldehyde: CHEBI:16842; formula CH2O, charge 0; SMILES C=O
Reaction SMILES (left to right): CC[C@]([NH3+])(CO)C(=O)[O-]>>CC[C@H]([NH3+])C(=O)[O-].[H]C([H])=O
Status: approved, chemically balanced.

Enzymes curated in Swiss-Prot (1 proteins, 1 organisms):
- Variovorax paradoxus: msald, Alpha-methylserine aldolase (B2DEW1; experimental; PMID:18838814)

Literature: PMID:18838814
